Hinfp (MGI:MGI:2429620)
GO-CAM causal activity model. Organism: Mus musculus.

Annotated activities:
- Hinfp has chromatin binding [PMID 17767158]